MNXR114911: phospholipid-hydroperoxide glutathione peroxidase

Reaction: glutathione disulfide (MNXM1371191) + a hydroxy-fatty-acyl-[lipid] (MNXM147422) + H2O (WATER) = 2 glutathione (MNXM490899) + a hydroperoxy-fatty-acyl-[lipid] (MNXM730048)
Not balanced or not checked.
EC numbers: 1.11.1.12 (phospholipid-hydroperoxide glutathione peroxidase)

The same reaction in each source database:
- MetaCyc 1.11.1.12-RXN: 2 glutathione + a hydroperoxy-fatty-acyl-[lipid] => glutathione disulfide + a hydroxy-fatty-acyl-[lipid] + H2O
